Vmn2r42: innate immunity interactions
Curated in InnateDB. Organism: Mus musculus.

- Vmn2r42 physically interacts with Stat3 (physical interaction; Vmn2r42 dna). chromatin immunoprecipitation assays, fibroblast, embryonic fibroblast cell line, PMID 18065416